ABHD10 (Homo sapiens): relations recorded in Comparative Toxicogenomics Database

ABHD10 is affected by 1-chloro-2,4-dinitrobenzene [PMID 17374397]; 17beta-estradiol [PMID 19167446]; 4,4'-sulfonyldiphenol [PMID 34186270]; 4-(ethoxymethylene)-2-phenyloxazol-5-one [PMID 17374397]; Bisphenol B [PMID 34186270]; N(alpha)-methyl-L-tryptophan [PMID 31054353]; S-(1,2-dichlorovinyl)-L-cysteine [PMID 35811015]; aflatoxin B1 [PMID 27153756]; aristolochic acid A [PMID 33212167]; bisphenol A [PMID 34186270]; bisphenol F [PMID 34186270]; bleomycin A5 [PMID 21040473]; cadmium atom [PMID 35301059]; cadmium dichloride [PMID 24527689]; cobalt dichloride [PMID 19320972]; copper(II) sulfate [PMID 19549813]; cyclosporin A [PMID 25562108, 27989131]; dicrotophos [PMID 28302478]; ivermectin [PMID 32959892]; lipopolysaccharide [PMID 35811015]; methylmercury chloride [PMID 28001369]; nickel sulfate [PMID 17374397]; perfluorooctanoic acid [PMID 26879310]; sunitinib [PMID 31533062]; testosterone [PMID 33359661].
ABHD10 is affected by valproic acid [PMID 25979313, 29154799].